MAST4
Organism: Homo sapiens
Identifier: O15021
Protein name: Microtubule-associated serine/threonine-protein kinase 4

Regulation collected from pathway and interaction resources:
ATM (Serine-protein kinase ATM) acts on MAST4 [SPIKE; PMID 17525332]
FOXP3 (Forkhead box protein P3) regulates transcription of MAST4 [HTRIdb; PMID 20554955]

Intercellular roles and location: intracellular, receptor, transmembrane